Organism: Synechococcus sp. (strain JA-3-3Ab) (Cyanobacteria bacterium Yellowstone A-Prime)

Sub-pathway: UDP from UMP (UMPK route)
Step 1 of 1: Uridylate kinase, gene pyrH (CYA_2421), UniProt Q2JS42, EC 2.7.4.22
  UMP + ATP = UDP + ADP [RHEA:24400]
  Regulation: Inhibited by UTP.
  Location: Cytoplasm
  Function: Catalyzes the reversible phosphorylation of UMP to UDP.
  Evidence for the pathway: by sequence model

Sub-pathway: CTP from UDP
Step 2 of 2: CTP synthase, gene pyrG (CYA_1479), UniProt Q2JUH1, EC 6.3.4.2
  UTP + L-glutamine + ATP + H2O = CTP + L-glutamate + ADP + phosphate + 2 H(+) [RHEA:26426]
  L-glutamine + H2O = L-glutamate + NH4(+) [RHEA:15889]
  UTP + NH4(+) + ATP = CTP + ADP + phosphate + 2 H(+) [RHEA:16597]
  Regulation: Allosterically activated by GTP, when glutamine is the substrate; GTP has no effect on the reaction when ammonia is the substrate. The allosteric effector GTP functions by stabilizing the protein conformation that binds the tetrahedral intermediate(s) formed during glutamine hydrolysis. Inhibited by the product CTP, via allosteric rather than competitive inhibition.
  Evidence for the pathway: by sequence model

Pathway: CTP biosynthesis via de novo pathway (pyrimidine metabolism) in Synechococcus sp. (strain JA-3-3Ab) (Cyanobacteria bacterium Yellowstone A-Prime).
